Pathway figure: Simplified diagram of the canonical Notch pathway
Paper: Current Research on the Control Mechanisms of Cell Survival and Proliferation as Potential Interaction Sites with Pentacyclic Triterpenoids in Ovarian Cancer. Arkadiusz Orchel, et al. Int J Mol Sci. 2025 Dec;26(23). PMC12691802, F10
Text mining of the figure suggests these Homo sapiens genes: DLL3, DLL1, DLL4

Caption: Simplified diagram of the canonical Notch pathway. Binding of a Delta-like or Jagged family ligand to the Notch receptor leads to its shortening by ADAM protease cleavage. Subsequently, γ-secretase releases NICD, which translocates to the cell nucleus, forming a transcriptional complex with CSL and MAML that affects the expression of genes regulating cell proliferation and apoptosis. The arrow and line indicate a stimulating effect
